cardiotrophin 1 (CTF1)
Organism: Homo sapiens

Receptors in cell-cell communication lists:
LIFR (Leukemia inhibitory factor receptor): listed by Kirouac 2010